mini-ykkC regulon
Escherichia coli str. K-12 substr. MG1655, RegPrecise 3

Biological process: Multidrug resistance
Regulator family: RF01068
Regulog: mini-ykkC - Enterobacteriales
Regulator type: RNA regulatory element
Size: 1 genes in 1 operons
Method: comparative genomics reconstruction; positions are relative to the first gene's start codon

Regulated operons:
- ykkC. Element: TTGCAGGACGACCTG... at -63 (score 46.3). Genes: ykkC (b4148): Quaternary ammonium compound-resistance protein sugE.
